Bone development enabled by smchd1 and lrif1 Drer
GO-CAM causal activity model. Organism: Danio rerio.

Activities:
1. activity of smchd1 [mutant phenotype: PMID 35739109]
   is causally upstream of or within bone development [mutant phenotype: PMID 35739109]
2. activity of lrif1 [genetic interaction: PMID 35739109]
   is causally upstream of or within bone development [genetic interaction: PMID 35739109]
Other statements:
- bone development
- lrif1
- molecular_function
- smchd1

Gene products: lrif1, smchd1